IGLV3-27: pathway-derived functional interactions
Reactome functional interaction network. Organism: Homo sapiens.

IGLV3-27 acts on [catalysis, same complex, shared input] VAV2, VAV3.
IGLV3-27 acts on [catalysis] C2, C4A, C4B, GAB2, GRAP2, ITK, LAT, LAT2, LCP2, PRKCQ, RAC1, SHC1, TEC.
IGLV3-27 acts on and is acted on by [activation, catalysis, same complex, shared input] C1QA, C1QB, C1QC.
IGLV3-27 acts on and is acted on by [catalysis, same complex, shared input] BLNK, BTK, CD247, CD3G, CD79A, CD79B, FCGR1A, FCGR2A, FCGR3A, GRB2, IGHD, IGHG1, IGHG2, IGHG3, IGHG4, IGHM, IGHV, IGHV1-2, IGHV1-46, IGHV1-69, IGHV2-5, IGHV2-70, IGHV3-11, IGHV3-13, IGHV3-23, IGHV3-30, IGHV3-33, IGHV3-48, IGHV3-53, IGHV3-7, IGHV3-9, IGHV4-34, IGHV4-39, IGHV4-59, IGHV7-81, IGLC1, IGLC2, IGLC3, IGLC6, IGLC7, NCK1, PLCG1, PLCG2, SH3KBP1, SOS1, VAV1.
IGLV3-27 acts on and is acted on by [catalysis, shared input] IGKC, IGKV1-12, IGKV1-16, IGKV1-17, IGKV1-33, IGKV1-39, IGKV1-5, IGKV1D-12, IGKV1D-16, IGKV2-29, IGKV2-30, IGKV2D-28, IGKV2D-30, IGKV2D-40, IGKV3-11, IGKV3-15, IGKV3-20, IGKV3D-20, IGKV4-1, IGKV5-2, IGLV, IGLV1-40, IGLV1-44, IGLV1-47, IGLV1-51, IGLV2-11, IGLV2-14, IGLV2-23, IGLV2-8, IGLV3-1, IGLV3-19, IGLV3-21, IGLV3-25, IGLV6-57, IGLV7-43, V1-11, V1-13, V1-16, V1-20, V1-3, V1-5, V1-7, V1-9, V2-11, V2-15, V2-17, V2-19, V2-8, V3-2, V3-3, V3-4, V4-1, V4-2, V4-6, V5-1, V5-4, V5-6.
IGLV3-27 inhibits (-) and is acted on by [catalysis, inhibition, same complex] LYN.
IGLV3-27 inhibits (-) and is acted on by [catalysis, inhibition] BLK, FYN.
IGLV3-27 is acted on by [activation] CRP.
IGLV3-27 is acted on by [catalysis, inhibition, same complex, shared input] SYK.
IGLV3-27 is acted on by [catalysis] FGR, HCK, SRC, YES1.
IGLV3-27 is functionally linked, without direction, to [same complex, same reaction, shared input] CD22, PTPN6.
IGLV3-27 is functionally linked, without direction, to [same complex, shared input] CRK, DOCK1, ELMO1, ELMO2, FCAMR, FCER1A, FCER1G, FCGR2B, MS4A2, PIK3CA, PIK3CB, PIK3R1, PIK3R2, SERPING1.
IGLV3-27 is functionally linked, without direction, to [same complex] AMBP, C1R, C1S, IGHA1, IGHA2, IGHE, JCHAIN.
IGLV3-27 is functionally linked, without direction, to [shared input] ACTR2, ACTR3, ARPC1A, ARPC1B, ARPC2, ARPC3, ARPC4, ARPC5, MYH2, MYO1C.